# Cowden disease

Organism: Mus musculus
Source: PhosphoSitePlus disease-associated sites

Proteins with increased modification (1):
- Ctnnb1 (catenin beta 1): S552-p increased (observed in PTEN mouse mutant); PMID 17237784
